# sucrose biosynthesis I (from photosynthesis) (SUCSYN-PWY)

Organism: Pseudomonas aeruginosa PAO1
Source: PAMDB

## Proteins
Phosphoglycerate kinase (pgk, PA0552); probable glyceraldehyde-3-phosphate dehydrogenase triosephosphate dehydrogenase (PA2323); Glyceraldehyde-3-phosphate dehydrogenase A (gapA, PA3195); probable glyceraldehyde-3-phosphate dehydrogenase (PA3001); fructose-1,6-bisphosphate aldolase Fructose-1,6-bisphosphate triosephosphate-lyase (fda, PA0555); probable aldolase (PA3430); probable aldolase 4-hydroxy-2-oxoglutarate aldolase; 2-keto-3-deoxy-6-phosphogluconate aldolase (PA3131); probable aldolase (PA2843); Fructose-1,6-bisphosphatase class 1 (fbp, PA5110); UTP--glucose-1-phosphate uridylyltransferase_ (galU, PA2023); Glucose-6-phosphate isomerase (pgi, PA4732)

## Metabolites
alpha-D-glucose+6-phosphate; beta-D-glucose+6-phosphate; UTP; alpha-D-glucose+1-phosphate; diphosphate; fructose+1,6-bisphosphate; dihydroxyacetone+phosphate; NAD+; D-glyceraldehyde+3-phosphate; NADH; ATP; 3-phospho-D-glycerate; 1,3-bisphospho-D-glycerate; ADP; H2O; sucrose; phosphate; beta-D-fructofuranose+6-phosphate; UDP-alpha-D-glucose; sucrose+6F-phosphate; UDP; H+